# Circadian rhythm - fly
KEGG reference pathway map04711
Class: Organismal Systems > Environmental adaptation

Circadian rhythm is an internal biological clock, which enables to sustain an approximately 24-hour rhythm in the absence of environmental cues. In the fruit fly Drosophila melanogaster, seven genes that contribute to the central clock function are known: period (per), timeless (tim), Clock (Clk), cycle (cyc), vrille (vri), double-time (dbt), and shaggy (sgg). The core of the circadian clock consists of molecular feedback loops where per and tim gene products (PER and TIM proteins) eventually turn off their own transcription. The CLK/CYC heterodimer activates transcription of per and tim genes, while the PER and TIM repressor proteins accumulate in the cytoplasm. After nuclear entry of PER and TIM, transcription is inhibited by direct binding of the PER/TIM heterodimer to the CLK/CYC heterodimer. This shutoff lasts until the PER and TIM proteins are degraded allowing a new round of transcription to occur.

[Interactions and regulation]
The complex of CSNK1E + BDBT phosphorylates PER2.
PER2 activates the complex of TIM + CSNK1E + PER2.
The complex of TIM + CSNK1E + PER2 changes state to the complex of CSNK1E + PER2 + TIM.
The complex of CSNK1E + PER2 + TIM changes state to the complex of CSNK1E + PER2.
The complex of CSNK1E + PER2 inhibits the complex of ARNTL + CLOCK.
The complex of ARNTL + CLOCK induces expression of PER2, CWO, VRI, HLF and TIM.
HLF induces expression of CLOCK and ARNTL.
VRI represses expression of CLOCK and ARNTL.
TIM activates the complex of TIM + CSNK1E + PER2.
The complex of LSM12 + ATXN2 + TYF indirectly activates PER2.
GSK3B phosphorylates TIM.

[Orthologs on the map]
circadian locomoter output cycles kaput protein (CLOCK, KAT13D, K02223) [EC 2.3.1.48]: human CLOCK
aryl hydrocarbon receptor nuclear translocator-like protein 1 (ARNTL, BMAL1, K02296): human BMAL1
period circadian protein 2 (PER2, K02633): human PER2
glycogen synthase kinase 3 beta (GSK3B, K03083) [EC 2.7.11.26]: human GSK3B
casein kinase 1, epsilon (CSNK1E, K08960) [EC 2.7.11.1]: human TPTEP2-CSNK1E, CSNK1E
hepatic leukemia factor (HLF, K09057): human HLF
timeless (TIM, K12074)
vrille (VRI, K12114)
ataxin-2 (ATXN2, K23625): human ATXN2L, ATXN2
protein LSM12 (LSM12, K23643): human LSM12; budding yeast LSM12
twenty-four (TYF, K23644)
transcription factor CWO (CWO, K27237)
bride of doubletime (BDBT, K27238)

[Related pathways]
Circadian rhythm (map04710)

[Cross-references]
GO: 0007623

[References]
Panda S et al. Circadian rhythms from flies to human. Nature 417:329-35 (2002) doi:10.1038/417329a
Harmer SL et al. Molecular bases of circadian rhythms. Annu Rev Cell Dev Biol 17:215-53 (2001) doi:10.1146/annurev.cellbio.17.1.215
Young MW and Kay SA. Time zones: a comparative genetics of circadian clocks. Nat Rev Genet 2:702-15 (2001) doi:10.1038/35088576
Cyran SA et al. vrille, Pdp1, and dClock form a second feedback loop in the Drosophila circadian clock. Cell 112:329-41 (2003) doi:10.1016/S0092-8674(03)00074-6
Helfrich-Forster C. The circadian system of Drosophila melanogaster and its light input pathways. Zoology (Jena) 105:297-312 (2002) doi:10.1078/0944-2006-00074
Stanewsky R. Genetic analysis of the circadian system in Drosophila melanogaster and mammals. J Neurobiol 54:111-47 (2003) doi:10.1002/neu.10164
Lee J et al. LSM12 and ME31B/DDX6 Define Distinct Modes of Posttranscriptional Regulation by ATAXIN-2 Protein Complex in Drosophila Circadian Pacemaker Neurons. Mol Cell 66:129-140.e7 (2017) doi:10.1016/j.molcel.2017.03.004
PubMed ids linked to this entry: 11533719, 11687489, 12015613, 12486701, 12581523, 16351879, 28388438
